Ortholog: Myb-like DNA-binding protein FlbD
KEGG ortholog K09425

Functional classification
- KEGG Orthology (KO) > Brite Hierarchies > Protein families: genetic information processing > Transcription factors
- Transcription factors > Eukaryotic type > Helix-turn-helix > Tryptophan clusters Myb, Myb-like factors
